MNXR105513: Amino Acid-Polyamine-Organocation (APC)

Reaction: L-valine (MNXM199) [side 1] + glycine (MNXM29) [side 2] = L-valine (MNXM199) [side 2] + glycine (MNXM29) [side 1]
Mass and charge balanced. Transport between compartments.
Compounds:
- L-valine (MNXM199; chebi:57762), C5H11NO2, charge 0, SMILES CC(C)[C@H]([NH3+])C(=O)[O-]
- glycine (MNXM29; chebi:57305), C2H5NO2, charge 0, SMILES [NH3+]CC(=O)[O-]
EC numbers: 2.A.3.8.1

The same reaction in each source database:
- BiGG r1554 (Amino Acid-Polyamine-Organocation (APC)): Glycine [cytosol] + L-Valine [extracellular] = L-Valine [cytosol] + Glycine [extracellular]
- VMH r1554: Glycine [extracellular] + L-valine [cytosol] => Glycine [cytosol] + L-valine [extracellular]
